Organism: Homo sapiens

Complexes listed under this subunit:
- HT_SC_Cluster151: [this subunit], GPT, GPT2, CNOT6L [Compleat]
- HT_DM_Cluster486: [this subunit], FBXO17, SARS2 [Compleat; PMID 22036573]
- [this subunit] x7 [PDB; PDB:7azp, PDB:8u39, PDB:8g7m, PDB:8g7k, PDB:9es3, PDB:8g7j, PDB:7l7s, PDB:8g7l]
- Frataxin complex: ATP5MG, [this subunit], SDHA, HSPA9, FXN, LYRM4, AFG3L2 [CORUM, Compleat; PMID 17331979]
- [this subunit] x14, HSPE1 x14 [PDB; PDB:9es4, PDB:6ht7, PDB:8g7n, PDB:9es1, PDB:9es0, PDB:6mrc, PDB:6mrd, PDB:9es5]
- HT_DM_Cluster93: PI15, [this subunit], METTL2B, METTL6, TFB1M, ADAT3, METTL2A, R3HDML, METTL8 [Compleat; PMID 22036573]
- lipopolysaccharide receptor complex: TLR4, BCL10, [this subunit], TRIL, LY96 [Compleat; PMID 19252480, 19710467, 16831874, 17164250]

Subunit: HSPD1